KIF14 (kinesin family member 14)
Homo sapiens, PhosphoSitePlus regulatory sites

Protein type: Microtubule-binding; Motor
UniProt: Q15058

Modified sites with a known effect (5):
- S56 phosphorylation: NDDPLLRsAGKVRDI | function: intracellular localization | note: spindle localization of Kif14 in anaphase | PMID 28630147
- S607 phosphorylation: NLIDLAGsERCSTAH | domain Kinesin | function: intracellular localization | note: spindle localization of Kif14 in anaphase | PMID 28630147
- S1217 phosphorylation: PIKNLHSsHSSGLMD | function: intracellular localization | note: spindle localization of Kif14 in anaphase | PMID 28630147
- S1219 phosphorylation: KNLHSSHsSGLMDKS | function: intracellular localization | note: spindle localization of Kif14 in anaphase | PMID 28630147
- S1220 phosphorylation: NLHSSHSsGLMDKSS | function: intracellular localization | note: spindle localization of Kif14 in anaphase | PMID 28630147
